beta-D-glucopyranoside, (3beta,22alpha,25R)-spirosol-5-en-3-yl (cpd23725) in ModelSEED biochemistry

formula C33H54NO7, charge 1, mass 575.0; SMILES C[C@@H]1CC[C@@]2([NH2+]C1)O[C@H]1C[C@H]3[C@@H]4CC=C5C[C@@H](O[C@@H]6O[C@H](CO)[C@@H](O)[C@H](O)[C@H]6O)CC[C@]5(C)[C@H]4CC[C@@]3(C)[C@H]1[C@@H]2C; InChIKey XMLLJGHZPHTUKK-CKSYUEDFSA-O

Synonyms: gamma-solamargine; solasod-5-ene; solasodine 3-O-beta-D-glucopyranoside; solasodine 3-O-beta-D-glucose; solasodine 3-O-beta-D-glucoside

MetaCyc CPD-13081

Formed in:
- Solasodine + UDP-GLUCOSE <=> UDP + H+ + beta-D-glucopyranoside, (3beta,22alpha,25R)-spirosol-5-en-3-yl (rxn22406, EC 2.4.1.173)
- UDP-glucose + Solasodine <=> UDP + H+ + beta-D-glucopyranoside, (3beta,22alpha,25R)-spirosol-5-en-3-yl (rxn37104, EC 2.4.1.173)